Peroxisomal sarcosine oxidase (gene PIPOX, UniProt Q29RU9, BMDBP00895)

Organism: Bos taurus
Type: enzyme
EC: 1.5.3.1, 1.5.3.7
General function: Amino acid transport and metabolism
Specific function: Metabolizes sarcosine, L-pipecolic acid and L-proline.

Associated metabolites
Glycine; Sarcosine; L-Pipecolic acid; FAD; Formaldehyde